# The Synthetic Amphipathic Pore-forming Heptapeptide (SAPH) Family (TC 1.D.16)

Transporter Classification Database family. Class 1: Channels/Pores; subclass 1.D: Non-Ribosomally Synthesized Channels.

Six amphiphilic heptapeptides with the structure (C18H37)2NCOCH2OCH2CO-(Gly)3-Pro-(Gly)n-(Glx)-(Gly)m-O(CH2)6CH3, in which Glx represents glutamic acid or its benzyl ester and n+m=2, have been studied (You et al., 2006; 2007). The glutamate residue in the GGGPGGE sequence was esterified by fluorescent 1-pyrenemethanol. These compounds insert into phospholipid bilayers and form anion-conducting pores. Hill plots based on carboxyfluorescein release indicate that the pores are at least dimeric. Studies that involved ion-selective electrode techniques showed that transport of chloride varied with the position of glutamate within the peptide chain and whether glutamic acid was present as the free acid or its benzyl ester. Chloride transport activity was significantly higher for the glutamate esters than for free carboxylates irrespective of the glutamate position. Activity was highest when the glutamate residue in (Gly)3-Pro-(Xxx)3 was closest to the C terminus of the peptide. A fluorescent pyrene residue was introduced to probe the aggregation state of the amphiphile. The selectivity of the pore for Cl- over K+ was maintained even when the carboxylate anion was present within it. Complexation of Cl- by the ionophoric peptides was confirmed by negative ion mass spectrometry. Planar bilayer voltage clamp experiments confirmed that pores with more than one conductance state may form in these dynamic, self-assembled pores (You et al., 2006; 2007).

The reaction catalyzed by SAPHs is:

small molecules (out) small molecules (in)